Reg3g (MGI:MGI:109406)
Organism: Mus musculus
Type: Gene Ontology causal activity model

Annotated activities:
- Reg3g acts causally upstream of or within response to bacterium [PMID 23012479]